GNA (G protein alpha subunits)
Signalling relations curated in SPIKE. Organism: Homo sapiens.
The G protein family includes Gs  and Gi, the stimulatory and inhibitory GTP-binding regulators of adenylate cyclase; Go, a protein abundant in brain (GNAO1;) and transducin-1 (GNAT1; ) and transducin-2 (GNAT2; ), proteins involved in phototransduction in retinal rods and cones, respectively 

Family with members: GNAZ, GNA15, GNAT1, GNAT2, GNA13, GNA14, GNAL, GNAO1, GNAQ, GNAS, GNA11, GNA12